Operon: yneP to yneQ operon
Species: Bacillus subtilis 168
Database: SubtiWiki

Genes in order:
1. yneP (BSU_18040): putative 4-hydroxybenzoyl coenzyme-A thioesterase
2. yneQ (BSU_18050): unknown
